Text mining of the figure suggests these Mus musculus genes: Vegfb, Cdo1, Camkk2, Acc, Scd1

Caption: Aerobic exercise - induced miRNA signaling pathways in liver metabolic regulation. There are two parts (a, b) regarding the impacts of aerobic exercise. Part (a) shows that aerobic exercise stimulates fat tissue to secrete exosomes containing elevated miR-324, which get transported via the blood to the liver. Part (b) presents three key regulatory axes: aerobic exercise upregulates ADAR2, which mediates A - to - I RNA editing of pre-miR-34a, reducing mature miR-34a levels and thus decreasing transcription of Fasn/Srebp1c mRNA to alleviate liver lipid accumulation. Exercise also downregulates miR-212 to relieve its inhibitory effect via RISC on FGF21 mRNA, allowing increased FGF21 production. Additionally, the miR-324 delivered to the liver targets ROCK1 mRNA via RISC, causing its degradation or translational repression and thereby enhancing insulin signaling by increasing pAKT/AKT, promoting glucose entry, and collectively improving liver metabolic function
Paper: Unlocking the benefits of aerobic exercise for MAFLD: a comprehensive mechanistic analysis. Wenting Zhang, et al. J Transl Med. 2026;24(NA). PMC12802310, F2
Pathway figure: Aerobic exercise - induced miRNA signaling pathways in liver metabolic regulation
